Organism: Ipomoea platensis (Morning glory)

Member: Chalcone synthase A, gene CHSA, UniProt P48400, EC 2.3.1.74
  (E)-4-coumaroyl-CoA + 3 malonyl-CoA + 3 H(+) = 2',4,4',6'-tetrahydroxychalcone + 3 CO2 + 4 CoA [RHEA:11128]
  Function: The primary product of this enzyme is 4,2',4',6'-tetrahydroxychalcone (also termed naringenin-chalcone or chalcone) which can under specific conditions spontaneously isomerize into naringenin.

Pathway: flavonoid biosynthesis (secondary metabolite biosynthesis) in Ipomoea platensis (Morning glory).
